MNXR151965: reaction in the MetaNetX namespace

Reaction: H(+) + red chlorophyll catabolite = epoxypheophorbide a + H2O
Mass and charge balanced.
Compounds:
- H(+) (MNXM1; mnx:PROTON), H, charge 1, SMILES [H+]
- red chlorophyll catabolite (MNXM736917; metacycM:CPD-7063), C35H36N4O7, charge -2, SMILES C=CC1=C(C)C(/C=C2\N=C(C3=C4N/C(=C\C5=C(CC)C(C)=C(C=O)N5)C(C)=C4C(=O)[C-]3C(=O)OC)[C@@H](CCC(=O)[O-])[C@@H]2C)NC1=O
- epoxypheophorbide a (MNXM730368; chebi:88233), C35H35N4O6, charge -1, SMILES C=CC1=C(C)/C2=C/C3=[NH+]/C(=C4\C5=C(C(=O)[C-]4C(=O)OC)C(C)=C(/C=C4\N=C(C(C)=C4CC)C4OC14N2)N5)[C@@H](CCC(=O)[O-])[C@@H]3C
- H2O (WATER; mnx:WATER), H2O, charge 0, SMILES [H]O[H]

The same reaction in each source database:
- MetaCyc RXN-17253: epoxypheophorbide a + H2O => red chlorophyll catabolite
